Organism: Homo sapiens
Source: OmniPath curated transcription factor targets

Targets, with the resources that list them (1):
- CASP8 (caspase 8): KEGG

Transcription factor: NOL3 (nucleolar protein 3)
